Relations of Homo sapiens HNRNPA1P59 in Comparative Toxicogenomics Database, through Pathway Commons

HNRNPA1P59 is affected by chloropicrin [PMID 26352163].